Reaction: O2 + Palmitoyl-CoA <-> H2O2 + trans-Hexadec-2-enoyl-CoA (SABIO-RK)
MetaNetX Reaction: MNXR152839
Rhea Reaction: 40168

Candida tropicalis: acyl-CoA oxidase (EC 1.3.3.6), POX4 (P06598), POX5 (P08790), POX2 (P11356). Source: Acyl-CoA oxidase from Candida tropicalis (PMID 518611).
  - Palmitoyl-CoA + O2 => H2O2 + trans-Hexadec-2-enoyl-CoA; cofactor FAD; rate law Michaelis-Menten; pH 7.4, 30 °C; Km(Palmitoyl-CoA) 3.35e-05 M, Vmax 0.00037 mol s^-1 g^-1, concentration(unknown compound) 0.00125 to 0.0125 mg/ml, concentration(FAD) 1e-05 M
Candida tropicalis: acyl-CoA oxidase (EC 1.3.3.6), POX4 (P06598), POX2 (P11356), POX5 (P08790). Source: Acyl-CoA oxidase from Candida tropicalis (PMID 518611).
  - Palmitoyl-CoA + O2 => H2O2 + trans-Hexadec-2-enoyl-CoA; rate law Michaelis-Menten; pH 7.4, 30 °C; Km(Palmitoyl-CoA) 2.4e-05 M, Vmax 0.0004417 mol s^-1 g^-1, concentration(unknown compound) 0.00125 to 0.0125 mg/ml
Homo sapiens: acyl-CoA oxidase (EC 1.3.3.6), ACOX1 (Q15067). Source: Biochemical characterization of two functional human liver acyl-CoA oxidase isoforms 1a and 1b encoded by a single gene (PMID 17603022).
  - Palmitoyl-CoA + O2 => trans-Hexadec-2-enoyl-CoA + H2O2; tissue liver; cofactor FAD; recombinant; pH 8.3; Vmax 1.267e-06 katal g^-1, Km(Palmitoyl-CoA) 7.3e-05 M, concentration(unknown compound) 6.25e-08 M
  - O2 + Palmitoyl-CoA => H2O2 + trans-Hexadec-2-enoyl-CoA; tissue liver; cofactor FAD; recombinant; pH 8.3; Km(Palmitoyl-CoA) 9e-05 M, concentration(unknown compound) 6.25e-08 M, Vmax 3e-05 katal g^-1
Homo sapiens: acyl-CoA oxidase (EC 1.3.3.6), ACOX1 (Q15067). Source: Overexpression and characterization of the human peroxisomal acyl-CoA oxidase in insect cells (PMID 7876265).
  - Palmitoyl-CoA + O2 => H2O2 + trans-Hexadec-2-enoyl-CoA; tissue liver; rate law Michaelis-Menten; recombinant; pH 7.4, 30 °C; concentration(Palmitoyl-CoA) 2e-06 to 1e-05 M, Km(Palmitoyl-CoA) 1e-05 M, Vmax 2.333e-05 mol s^-1 g^-1, concentration(unknown compound) 0.005 mg/ml
Rattus norvegicus: acyl-CoA oxidase (EC 1.3.3.6). Source: Acyl-CoA oxidase activity and peroxisomal fatty acid oxidation in rat tissues (PMID 3342250).
  - Palmitoyl-CoA + O2 => trans-Hexadec-2-enoyl-CoA + H2O2; tissue adrenal gland; pH 7.4, 37 °C; Km(Palmitoyl-CoA) 6.73e-06 ± 1.58e-06 M, specific enz. activity 0.000125 katal l^-1
  - O2 + Palmitoyl-CoA => H2O2 + trans-Hexadec-2-enoyl-CoA; tissue heart; pH 7.4, 37 °C; specific enz. activity 0.000125 katal l^-1, Km(Palmitoyl-CoA) 8.2e-06 ± 1.2e-06 M
Rattus norvegicus: acyl-CoA oxidase (EC 1.3.3.6), Acox1 (P07872). Source: Acyl-CoA oxidase activity and peroxisomal fatty acid oxidation in rat tissues (PMID 3342250).
  - Palmitoyl-CoA + O2 => H2O2 + trans-Hexadec-2-enoyl-CoA; tissue kidney; pH 7.4, 37 °C; specific enz. activity 0.000125 katal l^-1, Km(Palmitoyl-CoA) 1.81e-06 ± 6e-08 M
Rattus norvegicus: acyl-CoA oxidase (EC 1.3.3.6), Acox3 (Q63448). Source: Acyl-CoA oxidase activity and peroxisomal fatty acid oxidation in rat tissues (PMID 3342250).
  - O2 + Palmitoyl-CoA => trans-Hexadec-2-enoyl-CoA + H2O2; tissue liver; pH 7.4, 37 °C; Km(Palmitoyl-CoA) 7e-06 ± 2.7e-06 M, specific enz. activity 0.000125 katal l^-1
Rattus norvegicus: acyl-CoA oxidase (EC 1.3.3.6), Acox3 (Q63448). Source: Purification and Properties of Acyl-CoA Oxidase from Rat Liver (PMID 7400120).
  - O2 + Palmitoyl-CoA => H2O2 + trans-Hexadec-2-enoyl-CoA; tissue liver; inhibited by 3-Oxopalmitoyl-CoA; rate law Competitive inhibition; 30 °C; concentration(3-Oxopalmitoyl-CoA) 1e-06 to 3.24e-06 M, Ki(3-Oxopalmitoyl-CoA) 4.7e-07 M, concentration(Palmitoyl-CoA) 5e-06 to 1.65e-05 M
  - O2 + Palmitoyl-CoA => H2O2 + trans-Hexadec-2-enoyl-CoA; tissue liver; 30 °C; concentration(Palmitoyl-CoA) 0 to 5e-05 M, Vmax 4.9e-05 katal g^-1, Km(Palmitoyl-CoA) 1.16e-05 M
  - Palmitoyl-CoA + O2 => H2O2 + trans-Hexadec-2-enoyl-CoA; tissue liver; pH 7.4, 30 °C; Km(O2) 5e-06 M, concentration(O2) 5e-06 to 3e-05 M, concentration(Palmitoyl-CoA) 2e-05 M